ATP1B4: pathway-derived functional interactions
Reactome functional interaction network. Organism: Homo sapiens.

ATP1B4 is functionally linked, without direction, to [same complex, shared input] SNW1.
ATP1B4 is functionally linked, without direction, to [same reaction] SMAD2, SMAD3, SMAD4, WWTR1.